LysR family transcriptional regulator, L-lactate utilization regulator
KEGG ortholog K18927
Symbol: lldR

Functional classification:
- KEGG Orthology (KO) > Brite Hierarchies > Protein families: genetic information processing > Transcription factors
- Transcription factors > Prokaryotic type > Helix-turn-helix > LysR family

Cross-references:
- COG: COG0583

References:
- Pinchuk GE et al. Genomic reconstruction of Shewanella oneidensis MR-1 metabolism reveals a previously uncharacterized machinery for lactate utilization. Proc Natl Acad Sci U S A 106:2874-9 (2009) PMID:19196979
